A human disease entry

Genes
SERPINC1 (serpin family C member 1)
PROC (protein C, inactivator of coagulation factors Va and VIIIa)
PROS1 (protein S)

Pathways
Complement and coagulation cascades (hsa04610)

Drugs
Dalteparin sodium
Apixaban

The disease described above: Deep vein thrombosis
KEGG disease H01723
Category: Hematologic disease

Deep vein thrombosis (DVT) is the formation of blood clots (thrombi) in the deep veins. It can lead to complications such as postphlebitic syndrome, pulmonary embolism and death. DVT has genetic and acquired risk factors. The genetic risk factors can be subdivided into those that are strong, moderate and weak. Strong risk factors are deficiencies of antithrombin, protein C and protein S. Moderately strong risk factors are factor V Leiden, prothrombin 20210A, non-O blood group and fibrinogen 10034T. There are many weak genetic risk factors, including fibrinogen, factor XIII and factor XI variants. Acquired risk factors include surgery, oral contraceptives, trauma, obesity, cancer, and so on. In some patients, venous thrombosis occurs in the presence of such risk factors for DVT. These patients are classified as having secondary DVT. In the other patients, no predisposing factors are found, and thus, are considered as having an idiopathic DVT.

Classification
Human diseases in ICD-11 classification > 11 Diseases of the circulatory system > Diseases of veins > BD71  Deep vein thrombosis

Cross-references
ICD-11: BD71
MeSH: D020246

References
Bastounis EA et al. The incidence of occult cancer in patients with deep venous thrombosis: a prospective study. J Intern Med 239:153-6 (1996) PMID:8568483
Scarvelis D and Wells PS. Diagnosis and treatment of deep-vein thrombosis. CMAJ 175:1087-92 (2006) doi:10.1503/cmaj.060366
Rosendaal FR and Reitsma PH. Genetics of venous thrombosis. J Thromb Haemost 7 Suppl 1:301-4 (2009) doi:10.1111/j.1538-7836.2009.03394.x
Peng Y et al. A novel variation of SERPINC1 caused deep venous thrombosis in a Chinese family: A case report. Medicine (Baltimore) 98:e13999 (2019) PMID:30608445 [SERPINC1]
Do MD et al. Recurrent PROC and novel PROS1 mutations in Vietnamese patients diagnosed with idiopathic deep venous thrombosis. Int J Lab Hematol 43:266-272 (2021) PMID:32964666 [PROC, PROS1]
